Pathway: glycolysis
Organism: Coprothermobacter proteolyticus (strain ATCC 35245 / DSM 5265 / OCM 4 / BT)

Class: Carbohydrate degradation

Sub-pathway: pyruvate from D-glyceraldehyde 3-phosphate
Step 2 of 5: Phosphoglycerate kinase, gene pgk (COPRO5265_0729), UniProt B5Y8I0, EC 2.7.2.3
  (2R)-3-phosphoglycerate + ATP = (2R)-3-phospho-glyceroyl phosphate + ADP [RHEA:14801]
  Location: Cytoplasm
  Evidence for the pathway: by sequence model
Step 3 of 5: 2,3-bisphosphoglycerate-dependent phosphoglycerate mutase, gene gpmA (COPRO5265_0439), UniProt B5Y7Q7, EC 5.4.2.11
  (2R)-2-phosphoglycerate = (2R)-3-phosphoglycerate [RHEA:15901]
  Evidence for the pathway: by sequence model
